MNXR152785: CTP:N-acetylneuraminate cytidylyltransferase

Reaction: CTP (MNXM1103718) + N-acetylneuraminate (MNXM1106046) = CMP-N-acetyl-beta-neuraminate (MNXM1103953) + diphosphate (MNXM11)
Mass and charge balanced.
Compounds:
- CTP (MNXM1103718; chebi:37563), C9H12N3O14P3, charge -4, SMILES NC1=NC(=O)N([C@@H]2O[C@H](COP(=O)([O-])OP(=O)([O-])OP(=O)([O-])[O-])[C@@H](O)[C@H]2O)C=C1
- N-acetylneuraminate (MNXM1106046; chebi:35418), C11H18NO9, charge -1, SMILES CC(=O)N[C@H]1[C@H]([C@H](O)[C@H](O)CO)OC(O)(C(=O)[O-])C[C@@H]1O
- CMP-N-acetyl-beta-neuraminate (MNXM1103953; chebi:57812), C20H29N4O16P, charge -2, SMILES CC(=O)N[C@H]1[C@H]([C@H](O)[C@H](O)CO)O[C@](OP(=O)([O-])OC[C@H]2O[C@@H](N3C=CC(N)=NC3=O)[C@H](O)[C@@H]2O)(C(=O)[O-])C[C@@H]1O
- diphosphate (MNXM11; chebi:33019), HO7P2, charge -3, SMILES [H]OP(=O)([O-])OP(=O)([O-])[O-]
EC numbers: 2.7.7.43 (N-acylneuraminate cytidylyltransferase)

The same reaction in each source database:
- KEGG R01117 (CTP:N-acetylneuraminate cytidylyltransferase): CTP + N-Acetylneuraminate <=> Diphosphate + CMP-N-acetylneuraminate
- Rhea 80843: N-acetylneuraminate + CTP = CMP-N-acetyl-beta-neuraminate + diphosphate
- SABIO-RK 1376: CTP + N-Acetylneuraminate = Diphosphate + CMP-N-acetylneuraminate
- ModelSEED rxn00827 (CTP:N-acetylneuraminate cytidylyltransferase; R01117): CTP + Neu5Ac = PPi + H+ + CMP-N-acetylneuraminate
- ModelSEED rxn25964 (RXN-9990.c; CTP:N-acetylneuraminate cytidylyltransferase): CTP + Neu5Ac = PPi + H+ + CMP-N-acetylneuraminate
- ModelSEED rxn25965 (RXN-9990.n; CTP:N-acetylneuraminate cytidylyltransferase): CTP + Neu5Ac = PPi + H+ + CMP-N-acetylneuraminate
